MNXR186099: reaction in the MetaNetX namespace

Reaction: (E)-(indol-3-yl)acetaldehyde oxime (MNXM1364301) + Reduced flavin (MNXM728242) + O2 (MNXM735438) = Flavin (MNXM729101) + dehydro(indole-3-yl)acetonitrile (MNXM819105) + 3 H2O (WATER)
Not balanced or not checked.
Compounds:
- (E)-(indol-3-yl)acetaldehyde oxime (MNXM1364301; chebi:17545), C10H10N2O, charge 0, SMILES O/N=C/CC1=CNC2=C1C=CC=C2
- Reduced flavin (MNXM728242; seedM:cpd21035), C12H11N4O2*, charge 0, SMILES [*]N1C2=CC(C)=C(C)C=C2NC2C(=O)NC(=O)N=C21
- O2 (MNXM735438; chebi:15379), O2, charge 0, SMILES O=O
- Flavin (MNXM729101; seedM:cpd11630), C12H9N4O2*, charge 0, SMILES [*]N1C2=CC(C)=C(C)C=C2N=C2C(=O)NC(=O)N=C21
- dehydro(indole-3-yl)acetonitrile (MNXM819105; metacycM:CPD-21440), C10H6N2, charge 0, SMILES N#C/C=C1\C=NC2=C1C=CC=C2
- H2O (WATER; mnx:WATER), H2O, charge 0, SMILES [H]O[H]
EC numbers: 1.14.14.M36

The same reaction in each source database:
- ModelSEED rxn45090: O2 + 3-Indoleacetaldoxime + Reduced flavin = 3 H2O + H+ + Flavin + dehydro(indole-3-yl)acetonitrile
